Curated chemical-gene interactions, Comparative Toxicogenomics Database
Organism: Ovis aries

Effects on cell and tissue processes:
- the compound results in decreased alditol:NADP+ 1-oxidoreductase activity, in Liver (PMID 28153595)

Compound: caffeic acid (MeSH C040048)
